MNXR132259: reaction in the MetaNetX namespace

Reaction: L-leucine (MNXM1106761) + ATP (MNXM3) = diphosphate (MNXM11) + Leucyl-AMP (MNXM168227)
Not balanced or not checked.

The same reaction in each source database:
- SABIO-RK 13708: ATP + Leucine = Diphosphate + Leucyl-AMP
